Pathway: ommochrome biosynthesis
Organism: Tribolium castaneum (Red flour beetle)

Class: Pigment biosynthesis

Member: Tryptophan 2,3-dioxygenase, UniProt Q95NN1, EC 1.13.11.11
  L-tryptophan + O2 = N-formyl-L-kynurenine [RHEA:24536]
  Cofactors: heme
  Evidence for the pathway: by sequence model
